Trip(Br1)-Dp1-E2F1 complex
Mus musculus, CORUM

Trip-Br proteins interact with Dp1 thus stimulating the E2F1-Dp1 transcriptional activity.

Functions: positive regulation of transcription, DNA-templated
Purification: anti bait coimmunoprecipitation
Reference: PMID 11331592

Subunits (3):
- Sertad1 (SERTA domain containing 1): SERTA domain-containing protein 1
- Tfdp1 (transcription factor Dp 1): Transcription factor Dp-1
- E2f1 (E2F transcription factor 1): Transcription factor E2F1
